Published model iMA945: Arginine and proline metabolism
Organism: an organism that the file does not name
40 reactions.
The model file names no subsystems; reactions are grouped by the subsystem or pathway that their identifiers have in BiGG, VMH, KEGG or MetaCyc, so a group may be only a fragment of its pathway.

1. acetylornithine deacetylase, EC 3.5.1.14, 3.5.1.16
   acorn + h2o => ac + orn  (cytoplasm)

2. ornithine carbamoyltransferase, EC 2.1.3.3
   cbp + orn <=> citr-L + h + pi  (cytoplasm)

3. argininosuccinate synthase, EC 6.3.4.5
   asp-L + atp + citr-L => amp + argsuc + h + ppi  (cytoplasm)

4. argininosuccinate lyase, EC 4.3.2.1
   argsuc <=> arg-L + fum  (cytoplasm)

5. adenosylmethionine decarboxylase, EC 4.1.1.50
   amet + h => ametam + co2  (cytoplasm)

6. spermidine synthase, EC 2.5.1.16
   ametam + ptrc => 5mta + h + spmd  (cytoplasm)

7. methylthioadenosine nucleosidase, EC 3.2.2.16, 3.2.2.9
   5mta + h2o => 5mtr + ade  (cytoplasm)

8. 5-methylthioribose kinase, EC 2.7.1.100
   5mtr + atp => 5mdr1p + adp + h  (cytoplasm)

9. 5-methylthioribose-1-phosphate isomerase, EC 5.3.1.23
   5mdr1p <=> 5mdru1p  (cytoplasm)

10. 5-Methylthio-5-deoxy-D-ribulose 1-phosphate dehydratase, EC 4.2.1.109
   5mdru1p => dkmpp + h2o  (cytoplasm)

11. 2,3-diketo-5-methylthio-1-phosphopentane degradation reaction
   dkmpp + h2o + o2 => 2kmb + for + 2 h + pi  (cytoplasm)

12. 2-keto-4-methylthiobutyrate transamination, EC 2.6.1.5, 2.6.1.57
   2kmb + glu-L => akg + met-L  (cytoplasm)

13. 4-aminobutyrate transaminase, EC 2.6.1.19
   4abut + akg => glu-L + sucsal  (cytoplasm)

14. N-acetylglutamate synthase, EC 2.3.1.1
   accoa + glu-L => acglu + coa + h  (cytoplasm)

15. acetylglutamate kinase, EC 2.7.2.8
   acglu + atp => acg5p + adp  (cytoplasm)

16. N-acetyl-g-glutamyl-phosphate reductase, EC 1.2.1.38
   acg5sa + nadp + pi <=> acg5p + h + nadph  (cytoplasm)

17. acetylornithine transaminase, EC 2.6.1.11
   acorn + akg <=> acg5sa + glu-L  (cytoplasm)

18. N-acetylornithine deacetylase
   acg5sa + h2o => ac + glu5sa  (cytoplasm)

19. L-glutamate 5-semialdehyde dehydratase (spontaneous)
   glu5sa => 1pyr5c + h2o + h  (cytoplasm)

20. 1-pyrroline-5-carboxylate dehydrogenase, EC 1.2.1.88, 1.5.1.12
   1pyr5c + 2 h2o + nad => glu-L + h + nadh  (cytoplasm)

21. glutamate 5-kinase, EC 2.7.2.11
   atp + glu-L => adp + glu5p  (cytoplasm)

22. glutamate-5-semialdehyde dehydrogenase, EC 1.2.1.41
   glu5p + h + nadph => glu5sa + nadp + pi  (cytoplasm)

23. pyrroline-5-carboxylate reductase, EC 1.5.1.2
   1pyr5c + 2 h + nadph => nadp + pro-L  (cytoplasm)

24. Proline dehydrogenase, EC 1.5.-.-, 1.5.99.8
   fad + pro-L => 1pyr5c + fadh2 + h  (cytoplasm)

25. succinate-semialdehyde dehydrogenase (NAD), EC 1.2.1.16, 1.2.1.24
   h2o + nad + sucsal => 2 h + nadh + succ  (cytoplasm)

26. succinate-semialdehyde dehydrogenase (NADP), EC 1.2.1.16, 1.2.1.79
   h2o + nadp + sucsal => 2 h + nadph + succ  (cytoplasm)

27. Putrescine Transaminase, EC 2.6.1.29, 2.6.1.82
   akg + ptrc => 4abutn + glu-L  (cytoplasm)

28. Aminobutyraldehyde dehydrogenase, EC 1.2.1.-, 1.2.1.19, 1.2.1.3
   4abutn + h2o + nad => 4abut + 2 h + nadh  (cytoplasm)

29. 2,3-diketo-5-methylthio-1-phosphopentane degradation reaction
   dkmpp + 3 h2o + 2 nad => 2kmb + for + 4 h + 2 nadh + pi  (cytoplasm)

30. Glutathionylspermidine synthetase, EC 6.3.1.8, 6.3.1.9
   atp + gthrd + spmd => adp + gtspmd + h + pi  (cytoplasm)

31. Glutathionylspermidine amidase, EC 3.5.1.-, 3.5.1.78
   gtspmd + h2o => gthrd + spmd  (cytoplasm)

32. Spermidine acetyltransferase, EC 2.3.1.57
   accoa + spmd => N1aspmd + coa + h  (cytoplasm)

33. Spermidine acetyltransferase (N8), EC 2.3.1.57, 2.6.1.29
   accoa + spmd => coa + h + n8aspmd  (cytoplasm)

34. agmatinase, EC 3.5.3.11
   agm + h2o => ptrc + urea  (cytoplasm)

35. aminopeptidase (pro-gly)
   h2o + progly => gly + pro-L  (cytoplasm)

36. arginine decarboxylase, EC 4.1.1.19
   arg-L + h => agm + co2  (periplasm)

37. carbamoyl-phosphate synthase (glutamine-hydrolysing), EC 6.3.5.5
   2 atp + gln-L + h2o + hco3 => 2 adp + cbp + glu-L + 2 h + pi  (cytoplasm)

38. Succinylarginine dihydrolase, EC 3.5.3.23
   2 h2o + 2 h + sucarg => co2 + 2 nh4 + sucorn  (cytoplasm)

39. Succinylglutamic semialdehyde dehydrogenase, EC 1.2.1.71
   h2o + nad + sucgsa => 2 h + nadh + sucglu  (cytoplasm)

40. Succinylglutamate desuccinylase, EC 3.5.1.96
   h2o + sucglu => glu-L + succ  (cytoplasm)